AKAP8L: innate immunity interactions
Curated in InnateDB. Organism: Homo sapiens.

RNF2 interacts with AKAP8L (physical association). anti bait coimmunoprecipitation, epithelial cell, prostate gland, PMID 24457600; affinity chromatography technology, PMID 24457600
SUZ12 interacts with AKAP8L (physical association). anti bait coimmunoprecipitation, epithelial cell, prostate gland, PMID 24457600; affinity chromatography technology, PMID 24457600